Reaction: H(+) (MNXM1) + NDP-26-dideoxy-L-erythro-4-hexulose (MNXM588047) + NADPH (MNXM738702) = NDP-L-digitoxose (MNXM588051) + NADP(+) (MNXM5)
Mass and charge balanced.
Compounds:
- H(+) (MNXM1; mnx:PROTON), H, charge 1, SMILES [H+]
- NDP-26-dideoxy-L-erythro-4-hexulose (MNXM588047; seedM:cpd27648), C11H16O12P2*2, charge -2, SMILES [*][C@@H]1[C@H](O)[C@@H](COP(=O)([O-])OP(=O)([O-])O[C@@H]2C[C@@H](O)C(=O)[C@H](C)O2)O[C@H]1[*]
- NADPH (MNXM738702; chebi:57783), C21H26N7O17P3, charge -4, SMILES NC(=O)C1=CN([C@@H]2O[C@H](COP(=O)([O-])OP(=O)([O-])OC[C@H]3O[C@@H](N4C=NC5=C4N=CN=C5N)[C@H](OP(=O)([O-])[O-])[C@@H]3O)[C@@H](O)[C@H]2O)C=CC1
- NDP-L-digitoxose (MNXM588051; seedM:cpd27651), C11H18O12P2*2, charge -2, SMILES [*][C@@H]1[C@H](O)[C@@H](COP(=O)([O-])OP(=O)([O-])O[C@@H]2C[C@@H](O)[C@@H](O)[C@H](C)O2)O[C@H]1[*]
- NADP(+) (MNXM5; chebi:58349), C21H25N7O17P3, charge -3, SMILES NC(=O)C1=CC=C[N+]([C@@H]2O[C@H](COP(=O)([O-])OP(=O)([O-])OC[C@H]3O[C@@H](N4C=NC5=C4N=CN=C5N)[C@H](OP(=O)([O-])[O-])[C@@H]3O)[C@@H](O)[C@H]2O)=C1

The same reaction in each source database:
- ModelSEED: NADP + NDP-L-digitoxose = NADPH + H+ + NDP-26-dideoxy-L-erythro-4-hexulose

Names: NDP-4-keto-6-deoxyhexose 4-ketoreductase; RXN-11994.c
EC numbers: 1.1.1.-
Source identifiers: ModelSEED rxn22299
MetaNetX MNXR176242
